Organism: Lacticaseibacillus casei (strain BL23) (Lactobacillus casei)

Sub-pathway: L-tryptophan from chorismate
Step 2 of 5: Anthranilate phosphoribosyltransferase, gene trpD (LCABL_00760), UniProt B3W6W9, EC 2.4.2.18
  N-(5-phospho-beta-D-ribosyl)anthranilate + diphosphate = 5-phospho-alpha-D-ribose 1-diphosphate + anthranilate [RHEA:11768]
  Cofactors: Mg(2+)
  Function: Catalyzes the transfer of the phosphoribosyl group of 5-phosphorylribose-1-pyrophosphate (PRPP) to anthranilate to yield N-(5'-phosphoribosyl)-anthranilate (PRA).
  Evidence for the pathway: by sequence model
Step 3 of 5: N-(5'-phosphoribosyl)anthranilate isomerase, gene trpF (LCABL_00740), UniProt B3W6W7, EC 5.3.1.24
  N-(5-phospho-beta-D-ribosyl)anthranilate = 1-(2-carboxyphenylamino)-1-deoxy-D-ribulose 5-phosphate [RHEA:21540]
  Evidence for the pathway: by sequence model
Step 4 of 5: Indole-3-glycerol phosphate synthase, gene trpC (LCABL_00750), UniProt B3W6W8, EC 4.1.1.48
  1-(2-carboxyphenylamino)-1-deoxy-D-ribulose 5-phosphate + H(+) = (1S,2R)-1-C-(indol-3-yl)glycerol 3-phosphate + CO2 + H2O [RHEA:23476]
  Evidence for the pathway: by sequence model
Step 5 of 5: Tryptophan synthase beta chain, gene trpB (LCABL_00730), UniProt B3W6W6, EC 4.2.1.20
  (1S,2R)-1-C-(indol-3-yl)glycerol 3-phosphate + L-serine = D-glyceraldehyde 3-phosphate + L-tryptophan + H2O [RHEA:10532]
  Cofactors: pyridoxal 5'-phosphate
  Function: The beta subunit is responsible for the synthesis of L-tryptophan from indole and L-serine.
  Evidence for the pathway: by sequence model

Pathway: L-tryptophan biosynthesis (amino-acid biosynthesis) in Lacticaseibacillus casei (strain BL23) (Lactobacillus casei).
